NISHIMURA_ABI2_AHG2-1_UP
Arabidopsis thaliana, PlantGSEA

Increased by sid2 in ahg2-1 back ground. (Table S3 PubmedID:19892832)

ABA and salicylic acid (SA) are believed to act antagonistically. We previously reported that an ABA-hypersensitive mutant ahg2-1, which had reduced expression of poly(A)-specific ribonuclease (PARN), exhibited pleiotropic phenotypes including unique enhanced ABA- and SA-sensitive phenotypes. In this study, we characterized the increased SA-sensitive phenotype of this mutant in detail and addressed its relationship with ABA-related and dwarf phenotypes. We found that the ahg2-1 mutant had a high endogenous SA level and an elevated resistance to bacterial pathogens. Double mutant analyses showed that Arabidopsis plants defective in the SA signaling pathway (npr1 and pad4 mutants and nahG transgenic plants) could suppress neither the ABA hypersensitivity nor the dwarf phenotypes. These results indicate that ABA-related, SA-related and dwarf phenotypes of the ahg2-1 mutant are independent of each other. To obtain more insight into the molecular basis of the effect of ahg2-1, microarray analyses were conducted not only for ahg2-1 but also for ahg2sid2 or ahg2abi1 so as to reduce the secondary effects of SA or ABA. The resulting Data indicate that ahg2-1 has a unique gene expression profile, consistent with the novel phenotype of this mutant. Detailed comparison of the expression profiles of up- or down-regulated genes implied that ahg2-1 somehow affects mitochondrial function. Our Data suggest that a partial loss of PARN activity affects ABA, SA and mitochondrial function independently, and that the regulation of mRNA levels is deeply implicated in diverse cellular functions

Authors: Liming Lai and Xijin Ge
Collection: Literature

Genes (17):
- AACT1 (anthocyanin 5-aromatic acyltransferase 1)
- AT1G07450 (NAD(P)-binding Rossmann-fold superfamily protein)
- AT1G76530 (Auxin efflux carrier family protein)
- AT2G46670 (CCT motif family protein)
- AT3G02840 (ARM repeat superfamily protein)
- AT4G27654 (uncharacterized protein)
- BBX29 (B-box type zinc finger family protein)
- BSMT1 (S-adenosyl-L-methionine-dependent methyltransferases superfamily protein)
- CYP76C3 (cytochrome P450, family 76, subfamily C, polypeptide 3)
- ERF5 (ethylene responsive element binding factor 5)
- MES18 (methyl esterase 18)
- ORA47 (Integrase-type DNA-binding superfamily protein)
- PRR9 (pseudo-response regulator 9)
- RRTF1 (redox responsive transcription factor 1)
- SKOR (STELAR K+ outward rectifier)
- STZ (salt tolerance zinc finger)
- WRKY8 (WRKY DNA-binding protein 8)
